(Glc)3(GlcNAc)2(Man)9(PP-Dol)1 (cpd21505) in ModelSEED biochemistry

KEGG G00008

Formed in:
- (Glc)2(GlcNAc)2(Man)9(PP-Dol)1 + Dolichyl D-glucosyl phosphate <=> Dolichyl phosphate + (Glc)3(GlcNAc)2(Man)9(PP-Dol)1 (rxn31504)
Consumed in:
- Protein asparagine + (Glc)3(GlcNAc)2(Man)9(PP-Dol)1 <=> Dolichyl diphosphate + (Glc)3(GlcNAc)2(Man)9(Asn)1 (rxn31489)